Pathway: molybdopterin biosynthesis
Organism: Paraburkholderia phytofirmans (strain DSM 17436 / LMG 22146 / PsJN) (Burkholderia phytofirmans)

Class: Cofactor biosynthesis

Member: Cyclic pyranopterin monophosphate synthase, gene moaC (Bphyt_3287), UniProt B2SYE3, EC 4.6.1.17
  (8S)-3',8-cyclo-7,8-dihydroguanosine 5'-triphosphate = cyclic pyranopterin phosphate + diphosphate [RHEA:49580]
  Function: Catalyzes the conversion of (8S)-3',8-cyclo-7,8-dihydroguanosine 5'-triphosphate to cyclic pyranopterin monophosphate (cPMP).
  Evidence for the pathway: by sequence model
